BglP-EIIBC (cpd16149) in ModelSEED biochemistry

Formed in:
- Ursin [inside] + BglP-EIIBC-phosphate [outside] <=> Arbutin-6P [outside] + BglP-EIIBC [outside] (rxn11066)
- Salicin [inside] + BglP-EIIBC-phosphate [outside] <=> Salicin-6P [outside] + BglP-EIIBC [outside] (rxn11179)
Consumed in:
- BglP-EIIBC + BglP-EIIA-phosphate <=> BglP-EIIBC-phosphate + BglP-EIIA (rxn11073)